Psme1 (MGI:MGI:1096367)
Organism: Mus musculus
Type: Gene Ontology causal activity model

Annotated activities:
- Psme1 acts causally upstream of or within antigen processing and presentation of exogenous antigen [PMID 15944286]
- Psme1 has protein binding; input Psme2 [PMID 15944286]
Other statements:
- Psme1 (contributes to endopeptidase activator activity) [PMID 15944286]